Regulon: cdhR regulon
Organism: Pseudomonas aeruginosa PAO1
Source: Abasy Atlas
Regulator gene: PA5389, CdhR family transcriptional regulator

Activated targets (5):
- PA5384, lipolytic protein: strong evidence
- cdhC (PA5387), carnitine dehydrogenase: strong evidence
- cdhB (PA5385), carnitine dehydrogenase: strong evidence
- PA5388, hypothetical protein: strong evidence
- lcdH (PA5386), 3-hydroxybutyryl-CoA dehydrogenase: strong evidence

Repressed targets (1):
- cdhR (PA5389), CdhR family transcriptional regulator: strong evidence
